Complex: Endocytic coat complex (11 subunits)
Organism: Rattus norvegicus
Source: CORUM 5.0

Subunits:
1. Amph
2. Ap2a1
3. Ap2b1
4. Bin1
5. Cltc
6. Dnm1
7. Eps15
8. Sh3gl1
9. Sh3gl2
10. Snap91
11. Synj1